versiconal (cpd22591) in ModelSEED biochemistry

formula C18H14O8, charge 0, mass 358.0; SMILES OCC=C1c2c(cc3c(O)c4cc(O)cc(O)c4c(O)c3c2O)OC1O; InChIKey ZLTCRQAGHVDTAA-UHFFFAOYSA-N

Synonyms: (2S,3S)-2,4,6,8-tetrahydroxy-3-(2-hydroxyethyl)anthra[2,3-b]furan-5,10-dione

MetaCyc CPD-10171

Formed in:
- H2O + 3-(2-(acetyloxy)ethyl)-2,3-dihydro-2,4,6,8-tetrahydroxyanthra(2,3-b)furan-5,10-dione <=> Acetate + versiconal (rxn25615)
Consumed in:
- NADPH + H+ + versiconal <=> NADP + 9,10-anthracenedione, 1,3,6,8-tetrahydroxy-2-(3-hydroxy-1-(hydroxymethyl)propyl)-, (-)- (rxn25618)
- versiconal => H2O + Versicolorin C (rxn25621, EC 4.2.1.143)